SOX10 (SRY (sex determining region Y)-box 10)
Signalling relations curated in SPIKE. Organism: Homo sapiens.

- Member of: SOX (family)
- Downstream: SOX10 activates (+) RET by transcription regulation [Lang 2003, PMID 12668617]
- Downstream: SOX10 regulates (effect not stated) RET by transcription regulation [Lang 2000, PMID 11032856]
- Downstream: SOX10 activates (+) PLP1 by transcription regulation [Stolt 2002, PMID 11799060]
- Downstream: SOX10 activates (+) PDGFRA by transcription regulation [Finzsch 2008, PMID 18184726]
- Downstream: SOX10 activates (+) MPZ by transcription regulation [Peirano 2000, PMID 10757804] [LeBlanc 2007, PMID 17325040]
- Downstream: SOX10 activates (+) MITF by transcription regulation [Bondurand 2000, PMID 10942418] [Verastegui 2000, PMID 10938265] [Lee 2000, PMID 10973953] [Potterf 2000, PMID 10982026]
- Downstream: SOX10 regulates (effect not stated) MITF by transcription regulation [Verastegui 2000, PMID 10938265]
- Downstream: SOX10 activates (+) MBP by transcription regulation [Wei 2004, PMID 15523643] [Stolt 2002, PMID 11799060] [Li 2007, PMID 18160645]
- Downstream: SOX10 activates (+) MAG by transcription regulation [Jones 2007, PMID 18634568]
- Downstream: SOX10 activates (+) GJB1 by transcription regulation [Bondurand 2001, PMID 11734543]
- Downstream: SOX10 activates (+) EDNRB by transcription regulation [Yokoyama 2006, PMID 16623715] [Zhu 2004, PMID 15170213]
- Downstream: SOX10 regulates (effect not stated) EDNRB by transcription regulation [Yokoyama 2006, PMID 16623715]
- Downstream: SOX10 activates (+) EGR2 by transcription regulation [Ghislain 2006, PMID 16311519]
- Downstream: SOX10 activates (+) DCT by transcription regulation [Ludwig 2004, PMID 14706856]
- Downstream: SOX10 activates (+) ASCL1 by transcription regulation [Kim 2003, PMID 12691661]
- Downstream: SOX10 activates (+) TYR by transcription regulation [Murisier 2007, PMID 17516925]
- Downstream: SOX10 activates (+) GJC2 by transcription regulation [Schlierf 2006, PMID 16822525]
- Downstream: SOX10 activates (+) SOX6 by transcription regulation [Stolt 2006, PMID 17084361]
- Interacts with: UBE2I (IP) [PMID 16494873]; SUMO1 (IP) [PMID 16494873]; NMI (Y2H) [PMID 17145710]